MNXR165594: acetate CoA-transferase

Reaction: acetyl-CoA (MNXM1104266) + a carboxylate (MNXM739611) = acetate (MNXM26) + an acyl-CoA (MNXM729257)
Not balanced or not checked.
Compounds:
- acetyl-CoA (MNXM1104266; chebi:57288), C23H34N7O17P3S, charge -4, SMILES CC(=O)SCCNC(=O)CCNC(=O)[C@H](O)C(C)(C)COP(=O)([O-])OP(=O)([O-])OC[C@H]1O[C@@H](N2C=NC3=C2N=CN=C3N)[C@H](O)[C@@H]1OP(=O)([O-])[O-]
- a carboxylate (MNXM739611; chebi:29067), CO2*, charge -1, SMILES [*]C(=O)[O-]
- acetate (MNXM26; chebi:30089), C2H3O2, charge -1, SMILES CC(=O)[O-]
- an acyl-CoA (MNXM729257; chebi:58342), C22H31N7O17P3S*, charge -4, SMILES [*]C(=O)SCCNC(=O)CCNC(=O)[C@H](O)C(C)(C)COP(=O)([O-])OP(=O)([O-])OC[C@H]1O[C@@H](N2C=NC3=C2N=CN=C3N)[C@H](O)[C@@H]1OP(=O)([O-])[O-]
EC numbers: 2.8.3.8 (acetate CoA-transferase)

The same reaction in each source database:
- Rhea 13381: an acyl-CoA + acetate = a carboxylate + acetyl-CoA
